MTMR6 (Homo sapiens): relations recorded in Comparative Toxicogenomics Database
Gene-to-gene relations here were derived automatically, often by joining two papers through a shared chemical. They need not mean that one gene acts on the other.

MTMR6 has its expression controlled by NOG [PMID 27188386].
MTMR6 has its state changed by AQP7 [PMID 11972053, 32406909]; AQP9 [PMID 11972053, 19341753, 32406909]; AS3MT [PMID 28537708, 32406909]; CTSL [PMID 23968587, 32406909]; GSTO1 [PMID 16930657, 32406909]; PNP [PMID 12928150, 19248796, 32406909]; SLCO1B1 [PMID 16479312, 32406909].
MTMR6 is affected by 2,3,7,8-tetrachlorodibenzodioxine [PMID 22574217, 22903824]; 2-methylcholine [PMID 21179406]; 5-aza-2'-deoxycytidine [PMID 19151715]; Delta(9)-tetrahydrocannabinol [PMID 29691375]; Gold [PMID 25523186]; Lactic Acid [PMID 30851411]; Resveratrol [PMID 23557933]; all-trans-retinoic acid [PMID 15498508, 33167477]; arsenite(3-) [PMID 32406909]; benzo[a]pyrene [PMID 27901495]; benzo[a]pyrene diol epoxide I [PMID 19150397]; bisphenol A [PMID 25181051, 29275510]; bortezomib [PMID 20977926]; caffeine [PMID 35688186]; cisplatin [PMID 27392435]; cyclosporin A [PMID 25562108]; dicrotophos [PMID 28302478]; dorsomorphin [PMID 27188386]; ivermectin [PMID 32959892]; leflunomide [PMID 28988120]; methylmercury chloride [PMID 28001369]; naphthoquinone [PMID 23811387]; potassium chromate [PMID 22714537]; quercetin [PMID 35688186]; tamibarotene [PMID 15498508].
MTMR6 is affected by valproic acid [PMID 23179753, 24383497, 25979313, 26272509, 27188386, 28001369 and 1 more]; vorinostat [PMID 27188386].
MTMR6 is in a complex with G3BP1.